Causal activity model. Organism: Danio rerio.

1. activity of zbtb21 [PMID 38666079]
   part of: negative regulation of DNA-templated transcription [PMID 38666079]

2. DNA-binding transcription factor activity, RNA polymerase II-specific, enabled by zbtb21 [PMID 38666079]

3. DNA-binding transcription repressor activity, RNA polymerase II-specific, enabled by zbtb21 [PMID 38666079]
Other statements:
- zbtb21 (located in nucleus) [PMID 38666079]

Gene products: zbtb21

Model: dual function transcription factor activity enabled by zbtb21 Drer